Organism: Escherichia coli K-12 MG1655
General function: transcription, DNA-templated
Specific function: P-II indirectly controls the transcription of the glutamine synthetase gene (glnA). P-II prevents NR-II-catalyzed conversion of NR-I to NR-I-phosphate, the transcriptional activator of GlnA. When P-II is uridylylated to P-II-UMP, these events are reversed. When the ratio of Gln to 2-ketoglutarate decreases, P-II is uridylylated to P-II-UMP, which causes the deadenylation of glutamine synthetase by GlnE, so activating the enzyme (By similarity).

## Gene Ontology
Function: enzyme regulator activity; identical protein binding; nucleotide binding; positive regulation of nitrogen utilization; regulation of transcription, DNA-templated; transcription, DNA-templated

Protein: Nitrogen regulatory protein P-II 2 (glnK, b0450, UniProt P0AC55)